6-Carboxy-5,6,7,8-tetrahydropterin (cpd21472) in ModelSEED biochemistry

formula C7H8N5O3, charge -1, mass 211.0; SMILES Nc1nc2c(c(=O)[nH]1)NC(C(=O)[O-])CN2; InChIKey QSIYONWVWDSRRO-UHFFFAOYSA-M

Synonyms: 2-amino-4-oxo-3,4,5,6,7,8-hexahydropteridine-6-carboxylate; 5,6,7,8-tetrahydropterin-6-carboxylate anion; 5,6,7,8-tetrahydropterin-6-carboxylate(1-); 6-Carboxytetrahydropterin; 6-carboxylato-5,6,7,8-tetrahydropterin; 6-carboxylato-5,6,7,8-tetrahydropterin anion; 6-carboxylato-5,6,7,8-tetrahydropterin(1-); 6-carboxytetrahydropterin

KEGG C20239; MetaCyc CPD0-1699; ChEBI 61032

Formed in:
- H2O + 7,8-Dihydroneopterin 3'-triphosphate <=> H+ + Acetaldehyde + Triphosphate + 6-Carboxy-5,6,7,8-tetrahydropterin (rxn16806, EC 4.1.2.50)
- H2O + sepiapterin => H+ + Acetaldehyde + 6-Carboxy-5,6,7,8-tetrahydropterin (rxn50054)
Consumed in:
- S-Adenosyl-L-methionine + 2 H+ + 6-Carboxy-5,6,7,8-tetrahydropterin => NH3 + L-Methionine + 5'-Deoxyadenosine + 7-Carboxy-7-carbaguanine (rxn26438, EC 4.3.99.-)
- H+ + 6-Carboxy-5,6,7,8-tetrahydropterin => NH3 + 7-Carboxy-7-carbaguanine (rxn39964, EC 4.3.99.3)